A compound

Properties:
* Formula: C6H8N4O3S
* Exact mass: 216.0317
* Mol weight: 216.22

Name of this compound: Nithiazide
KEGG compound C19468

Cross-references:
* CAS: 139-94-6
* PubChem: 124490140
* ChEBI: 82500
